RbsABC ribose ABC transporter
Organism: Escherichia coli K-12
Complex Portal accession: CPX-4284
Assembly: Heteropentamer

Required for the high affinity uptake of ribose, the molecular precursor for nucleic acid synthesis. Member of the ATP-binding cassette (ABC) transporter family, prokaryote-type (PK-type) subfamily.

Properties: ATP-binding cassette (ABC) transporters are integral membrane proteins that actively transport molecules across the lipid membrane against a concentration gradient, using the energy derived from the hydrolysis of ATP. ABC transporters are composed of two transmembrane domains (TMDs) which are the integral membrane proteins and two nucleotide binding domain (NBDs) proteins associated with the TMDs on one side of the membrane. The TMDs form the transport channel and consist of several membrane-spanning alpha-helices. The NBDs bind and hydrolyse ATP. ATP binding induces conformational changes in the NBDs, forcing them into closer contact and forming the characteristic nucleotide sandwich dimer. This then causes a conformational change in the TMDs which results in the opening of the transport channel. The PK-type ABC transporters are importers that require additional periplasmic binding proteins to recruit substrates from the extracellular space and deliver them to the core transporter. Typically each component in PK-type ABC transporters is a separate protein, arising from an individual gene in an operon coding for the complete transporter.

Gene Ontology: ATP-binding cassette (ABC) transporter complex, substrate-binding subunit-containing (GO:0055052); D-ribose transmembrane transport (GO:0015752); D-ribose transmembrane transporter activity (GO:0015591); ATPase-coupled monosaccharide transmembrane transporter activity (GO:0015407); ATP binding (GO:0005524); membrane (GO:0016020)

Components:
1. rbsB (Ribose import binding protein RbsB, UniProt P02925), 1 copy
2. rbsA (Ribose import ATP-binding protein RbsA, UniProt P04983), 2 copies
3. rbsC (Ribose import permease protein RbsC, UniProt P0AGI1), 2 copies

Ligands: Ribose (CHEBI:33942)
EC: 7.5.2.7
Rhea reactions: RHEA:29903
Evidence: physical interaction evidence used in manual assertion (ECO:0000353); intact:EBI-21444947
References: PMID 18634750, PMID 25533465